D-alanine biosynthesis in Xylella fastidiosa (strain 9a5c)

Class: Amino-acid biosynthesis

Sub-pathway: D-alanine from L-alanine
Step 1 of 1: Alanine racemase, gene alr (XF_0852), UniProt Q9PF26, EC 5.1.1.1
  L-alanine = D-alanine [RHEA:20249]
  Cofactors: pyridoxal 5'-phosphate
  Function: Catalyzes the interconversion of L-alanine and D-alanine. May also act on other amino acids.
  Evidence for the pathway: by sequence model
